Organism: Pseudomonas paraeruginosa (strain DSM 24068 / PA7) (Pseudomonas aeruginosa (strain PA7))

Member: tRNA-cytidine(32) 2-sulfurtransferase, gene ttcA (PSPA7_4186), UniProt A6V906, EC 2.8.1.-
  cytidine(32) in tRNA + S-sulfanyl-L-cysteinyl-[cysteine desulfurase] + AH2 + ATP => 2-thiocytidine(32) in tRNA + L-cysteinyl-[cysteine desulfurase] + A + AMP + diphosphate + H(+) [RHEA:57048]
  Cofactors: Mg(2+), [4Fe-4S] cluster
  Location: Cytoplasm
  Evidence for the pathway: by sequence model

Pathway: tRNA modification in Pseudomonas paraeruginosa (strain DSM 24068 / PA7) (Pseudomonas aeruginosa (strain PA7)).
